# Extensor Rigidity
Organism: Homo sapiens
Source: DisGeNet, disease

Members (5):
1. CYP2D6, GCH1, NPY, NTS, PDE8B